Candidate Homo sapiens genes, from OCR of the figure and alias matching: NTRK1, CASP3, PRKAR2B, BAX, IL1B, AKT2, PPP3R1, PIK3R5, XIAP, CSF2RB, IRAK3, NFKB1, PRKAR2A, BAD, TNF

Caption: Rewiring of apoptosis pathway in breast cancer patients with and without recurrence. Red edges are unique connections in patients with recurrent breast cancer, where inflammatory/immune response genes IL1B, NFκB and TNFα that are all linked to increased resistance to breast cancer treatment were found. Green edges are unique connections in patients with breast cancer that did not recur, where paths to both anti-apoptotic XIAP/AKT2 and proapoptotic BAX and BAD were formed.
Paper: Knowledge-fused differential dependency network models for detecting significant rewiring in biological networks. Ye Tian, et al. BMC Syst Biol. 2014;8:87-87. PMC4131167, F6
Pathway figure: Rewiring of apoptosis pathway in breast cancer patients with and without recurrence
